Compound: Adenosyl cobyrinate hexaamide
KEGG compound C06507
Also called: Adenosylcobyric acid

## Properties
  Formula: C55H77CoN15O11
  Exact mass: 1182.5259
  Mol weight: 1183.23

## Reactions
  Adenosyl cobyrinate a,c diamide + 4 L-Glutamine + 4 ATP + 4 H2O <=> Adenosyl cobyrinate hexaamide + 4 L-Glutamate + 4 Orthophosphate + 4 ADP (R05225, EC 6.3.5.10)
  Adenosyl cobyrinate hexaamide + (R)-1-Aminopropan-2-ol <=> Adenosyl cobinamide + H2O (R05226, EC 3.5.1.90)
  Adenosyl cobyrinate hexaamide + D-1-Aminopropan-2-ol O-phosphate + ATP <=> Adenosyl cobinamide phosphate + ADP + Orthophosphate (R06529, EC 6.3.1.10)
  ATP + Adenosyl cobyrinate hexaamide + (R)-1-Aminopropan-2-ol <=> ADP + Orthophosphate + Adenosyl cobinamide (R07302, EC 6.3.1.10)

## Pathways
  Porphyrin metabolism (map00860)
  Metabolic pathways (map01100)
  Biosynthesis of cofactors (map01240)

## Modules
  Cobalamin biosynthesis, cobyrinate a,c-diamide => cobalamin (M00122)

## Cross-references
  PubChem: 8738
